XRCC4: pathway-derived functional interactions
Reactome functional interaction network. Organism: Homo sapiens.

- XRCC4 acts on [expression control] ABL1, MAPK1, TOP3B.
- XRCC4 is acted on by [activation] ATM, MRE11, NBN, RAD50.
- XRCC4 is acted on by [catalysis] PIAS1, PIAS2.
- XRCC4 is functionally linked, without direction, to [same complex, shared input] APLF, APTX, DCLRE1C, DNTT, NHEJ1, PNKP, POLL, POLM, PRKDC, XRCC5, XRCC6.
- XRCC4 is functionally linked, without direction, to [same complex] LIG4.
- XRCC4 is functionally linked, without direction, to [shared input] SUMO1, UBE2I.